Vmp1 (MGI:MGI:1923159)
Organism: Mus musculus
Type: Gene Ontology causal activity model

Annotated activities:
- Vmp1 acts causally upstream of or within embryo implantation [direct assay: PMID 18556655]
Other statements:
- Vmp1 (located in phagophore assembly site (part of fibroblast)) [direct assay: PMID 21220506]